MNXR108351: oripavine,2-oxoglutarate:oxygen oxidoreductase (6-O-demethylating)

Reaction: formaldehyde + CO2 + succinate + morphinone = 2-oxoglutarate + O2 + oripavine
Mass and charge balanced.
Compounds:
- formaldehyde (MNXM1364673; chebi:16842), CH2O, charge 0, SMILES [H]C([H])=O
- CO2 (MNXM13; chebi:16526), CO2, charge 0, SMILES O=C=O
- succinate (MNXM25; chebi:30031), C4H4O4, charge -2, SMILES O=C([O-])CCC(=O)[O-]
- morphinone (MNXM732894; chebi:57728), C17H18NO3, charge 1, SMILES C[NH+]1CC[C@]23C4=C5O[C@H]2C(=O)C=C[C@H]3[C@H]1CC4=CC=C5O
- 2-oxoglutarate (MNXM1368744; chebi:16810), C5H4O5, charge -2, SMILES O=C([O-])CCC(=O)C(=O)[O-]
- O2 (MNXM735438; chebi:15379), O2, charge 0, SMILES O=O
- oripavine (MNXM737665; chebi:194499), C18H20NO3, charge 1, SMILES COC1=CC=C2[C@H]3CC4=CC=C(O)C5=C4[C@@]2(CC[NH+]3C)[C@H]1O5
EC numbers: 1.14.11.31 (thebaine 6-O-demethylase)

The same reaction in each source database:
- KEGG R03698 (oripavine,2-oxoglutarate:oxygen oxidoreductase (6-O-demethylating)): Oripavine + 2-Oxoglutarate + Oxygen <=> Morphinone + Formaldehyde + Succinate + CO2
- MetaCyc RXN-8151: oripavine + 2-oxoglutarate + dioxygen => morphinone + formaldehyde + succinate + CO2
- ModelSEED rxn39413 (Oripavine,2-oxoglutarate:oxygen oxidoreductase (6-O-demethylating)): O2 + 2-Oxoglutarate + Oripavine = CO2 + Succinate + Formaldehyde + Morphinone
